Reaction: H(+) (MNXM1) + dCMP (MNXM266) + phosphate (MNXM9) = dCDP (MNXM411) + H2O (WATER)
Mass and charge balanced.
Compounds:
- H(+) (MNXM1; mnx:PROTON), H, charge 1, SMILES [H+]
- dCMP (MNXM266; chebi:57566), C9H12N3O7P, charge -2, SMILES NC1=NC(=O)N([C@H]2C[C@H](O)[C@@H](COP(=O)([O-])[O-])O2)C=C1
- phosphate (MNXM9; chebi:43474), HO4P, charge -2, SMILES [H]OP(=O)([O-])[O-]
- dCDP (MNXM411; chebi:58593), C9H12N3O10P2, charge -3, SMILES NC1=NC(=O)N([C@H]2C[C@H](O)[C@@H](COP(=O)([O-])OP(=O)([O-])[O-])O2)C=C1
- H2O (WATER; mnx:WATER), H2O, charge 0, SMILES [H]O[H]

The same reaction in each source database:
- BiGG: DCMP C9H12N3O7P + H+ + Phosphate = DCDP C9H12N3O10P2 + H2O H2O
- KEGG: dCDP + H2O <=> dCMP + Orthophosphate
- MetaCyc: dCDP + H2O => dCMP + phosphate + H+
- Rhea: dCDP + H2O = dCMP + phosphate + H(+)
- SABIO-RK: H2O + dCDP = Phosphate + dCMP
- ModelSEED: H2O + dCDP = Phosphate + 2 H+ + dCMP
- VMH: Water + dCDP => h + hydrogenphosphate + dCMP

Names: Nucleoside-diphosphatase (dCDP); dCDP nucleotidohydrolase; ADPase; CDPase; GDPase; IDPase; NDPase; R01667; UDPase; adenosine diphosphatase; adenosinepyrophosphatase; guanosine 5'-diphosphatase; guanosine diphosphatase; inosine 5'-diphosphatase; inosine diphosphatase; nucleoside 5'-diphosphatase; nucleoside diphosphate phosphatase; nucleoside diphosphate phosphohydrolase; nucleoside-diphosphatase; nucleoside-diphosphate phosphohydrolase; thiaminpyrophosphatase; type B nucleoside diphosphatase; type L nucleoside diphosphatase; uridine 5'-diphosphatase; uridine diphosphatase; dCTP diphosphatase; 8-oxo-dGTP diphosphatase
EC numbers: 3.6.1.12 (dCTP diphosphatase); 3.6.1.55 (8-oxo-dGTP diphosphatase); 3.6.1.6 (nucleoside diphosphate phosphatase)
Source identifiers: BiGG NDP6, KEGG R01667, MetaCyc RXN-14187, Rhea 64952, SABIO-RK 482, ModelSEED rxn01221, VMH NDP6
MetaNetX MNXR101930
